BioModels MODEL9070467164: Bhalla2002_mkp1_feedback_effects (part 1 of 2)

Publication: PMID 12169734

Compartments: default_compartment (size 1e-18); geometry (size 1e-12); geometry_sbo_1_sbc_ (size 2e-13)

Species
- Shc_star__dot_Sos_dot_Grb2 [geometry]: initial 0
- Shc_star__dot_Sos_dot_Grb2_slash_Sos_dot_Ras_GEF_slash_Sos_dot_Ras_GEF_cplx [geometry]: initial 0
- Sos_slash_Sos_star__dot_Grb2 [geometry]: initial 0
- Sos_slash_Grb2 [geometry]: initial 1
- Sos_slash_Sos_dot_Grb2 [geometry]: initial 0
- Sos_slash_Sos_star_ [geometry]: initial 0
- Sos_slash_Sos [geometry]: initial 0.1
- PKC_slash_PKC_minus_Ca [geometry]: initial 3.72083e-17
- PKC_slash_PKC_minus_DAG_minus_AA_star_ [geometry]: initial 4.91367e-18
- PKC_slash_PKC_minus_Ca_minus_AA_star_ [geometry]: initial 1.75e-16
- PKC_slash_PKC_minus_Ca_minus_memb_star_ [geometry]: initial 1.3896e-17
- PKC_slash_PKC_minus_DAG_minus_memb_star_ [geometry]: initial 9.43517e-21
- PKC_slash_PKC_minus_basal_star_ [geometry]: initial 0.02
- PKC_slash_PKC_minus_AA_star_ [geometry]: initial 1.81333e-17
- PKC_slash_PKC_minus_Ca_minus_DAG [geometry]: initial 8.46317e-23
- PKC_slash_PKC_minus_DAG [geometry]: initial 0
- PKC_slash_PKC_minus_DAG_minus_AA [geometry]: initial 2.51883e-19
- PKC_slash_PKC_minus_cytosolic [geometry]: initial 1
- AA [geometry]: initial 6.12
- PKC_minus_active_slash_PKC_minus_act_minus_raf_slash_PKC_minus_act_minus_raf_cplx [geometry]: initial 0
- PKC_minus_active_slash_PKC_minus_inact_minus_GAP_slash_PKC_minus_inact_minus_GAP_cplx [geometry]: initial 0
- PKC_minus_active_slash_PKC_minus_act_minus_GEF_slash_PKC_minus_act_minus_GEF_cplx [geometry]: initial 0
- MAPK_slash_craf_minus_1 [geometry]: initial 0.2
- MAPK_slash_craf_minus_1_star_ [geometry]: initial 0
- MAPK_slash_MAPKK [geometry]: initial 0.18
- MAPK_slash_MAPK [geometry]: initial 0.36
- MAPK_slash_craf_minus_1_star__star_ [geometry]: initial 0
- MAPK_slash_MAPK_minus_tyr [geometry]: initial 0
- MAPK_slash_MAPKK_star_ [geometry]: initial 0
- MAPK_slash_MAPKK_star__slash_MAPKKtyr_slash_MAPKKtyr_cplx [geometry]: initial 0
- MAPK_slash_MAPKK_star__slash_MAPKKthr_slash_MAPKKthr_cplx [geometry]: initial 0
- MAPK_slash_MAPKK_minus_ser [geometry]: initial 0
- MAPK_slash_RGR [geometry]: initial 0
- MAPK_slash_RGR_slash_RGR_dot_1_slash_RGR_dot_1_cplx [geometry]: initial 0
- MAPK_slash_RGR_slash_RGR_dot_2_slash_RGR_dot_2_cplx [geometry]: initial 0
- MAPK_slash_MKP_minus_1_minus_ser359_star_ [geometry]: initial 0
- MAPK_slash_MKP_minus_1_star__star_ [geometry]: initial 0
- MAPK_slash_nuc_MAPK_star_ [geometry_sbo_1_sbc_]: initial 0
- MAPK_slash_nuc_MAPK_star__slash_act_transcription_slash_act_transcription_cplx [geometry_sbo_1_sbc_]: initial 0
- MAPK_slash_MKP1_minus_RNA [geometry_sbo_1_sbc_]: initial 0.0001
- MAPK_slash_Raf_star__minus_GTP_minus_Ras [geometry]: initial 0
- MAPK_slash_Raf_star__minus_GTP_minus_Ras_slash_Raf_star__minus_GTP_minus_Ras_dot_1_slash_Raf_star__minus_GTP_minus_Ras_dot_1_cplx [geometry]: initial 0
- MAPK_slash_Raf_star__minus_GTP_minus_Ras_slash_Raf_star__minus_GTP_minus_Ras_dot_2_slash_Raf_star__minus_GTP_minus_Ras_dot_2_cplx [geometry]: initial 0
- MAPK_star_ [geometry]: initial 0
- MAPK_star__slash_MAPK_star__minus_feedback_slash_MAPK_star__minus_feedback_cplx [geometry]: initial 0
- MAPK_star__slash_MAPK_star__slash_MAPK_star__cplx [geometry]: initial 0
- MAPK_star__slash_MKP_minus_1_minus_phosph_slash_MKP_minus_1_minus_phosph_cplx [geometry]: initial 0
- MAPK_star__slash_MKP_minus_1_minus_phosph2_slash_MKP_minus_1_minus_phosph2_cplx [geometry]: initial 0
- MKP_minus_1 [geometry]: initial 0.0004
- PPhosphatase2A [geometry]: initial 0.224
- PPhosphatase2A_slash_craf_minus_deph_slash_craf_minus_deph_cplx [geometry]: initial 0
- PPhosphatase2A_slash_MAPKK_minus_deph_slash_MAPKK_minus_deph_cplx [geometry]: initial 0
- PPhosphatase2A_slash_MAPKK_minus_deph_minus_ser_slash_MAPKK_minus_deph_minus_ser_cplx [geometry]: initial 0
- PPhosphatase2A_slash_craf_star__star__minus_deph_slash_craf_star__star__minus_deph_cplx [geometry]: initial 0
- PLA2_slash_PLA2_minus_cytosolic [geometry]: initial 0.4
- PLA2_slash_PLA2_minus_Ca_star_ [geometry]: initial 0
- PLA2_slash_PLA2_minus_Ca_star__slash_kenz_slash_kenz_cplx [geometry]: initial 0
- PLA2_slash_PIP2_minus_PLA2_star_ [geometry]: initial 0
- PLA2_slash_PIP2_minus_PLA2_star__slash_kenz_slash_kenz_cplx [geometry]: initial 0
- PLA2_slash_PIP2_minus_Ca_minus_PLA2_star_ [geometry]: initial 0
- PLA2_slash_PIP2_minus_Ca_minus_PLA2_star__slash_kenz_slash_kenz_cplx [geometry]: initial 0
- PLA2_slash_DAG_minus_Ca_minus_PLA2_star_ [geometry]: initial 0
- PLA2_slash_DAG_minus_Ca_minus_PLA2_star__slash_kenz_slash_kenz_cplx [geometry]: initial 0
- PLA2_slash_PLA2_star__minus_Ca [geometry]: initial 0
- PLA2_slash_PLA2_star__minus_Ca_slash_kenz_slash_kenz_cplx [geometry]: initial 0
- PLA2_slash_PLA2_star_ [geometry]: initial 0
- Ras_slash_inact_minus_GEF [geometry]: initial 0.1
- Ras_slash_GEF_star_ [geometry]: initial 0
- Ras_slash_GEF_star__slash_GEF_star__minus_act_minus_ras_slash_GEF_star__minus_act_minus_ras_cplx [geometry]: initial 0
- Ras_slash_GTP_minus_Ras [geometry]: initial 0
- Ras_slash_GDP_minus_Ras [geometry]: initial 0.2
- Ras_slash_GAP_star_ [geometry]: initial 0
- Ras_slash_GAP [geometry]: initial 0.002
- Ras_slash_GAP_slash_GAP_minus_inact_minus_ras_slash_GAP_minus_inact_minus_ras_cplx [geometry]: initial 0
- PDGFR_slash_PDGFR [geometry]: initial 0.108333
- PDGFR_slash_L_dot_PDGFR [geometry]: initial 0
- PDGFR_slash_L_dot_PDGFR_slash_phosph_Shc_slash_phosph_Shc_cplx [geometry]: initial 0
- PDGFR_slash_L_dot_PDGFR_slash_phosph_PLC_g_slash_phosph_PLC_g_cplx [geometry]: initial 0
- PDGFR_slash_SHC [geometry]: initial 0.5
- PDGFR_slash_SHC_star_ [geometry]: initial 0
- PDGFR_slash_Internal_L_dot_PDGFR [geometry]: initial 0
- MKP_minus_2 [geometry]: initial 0.002
- MKP_minus_2_slash_MKP2_minus_tyr_minus_deph_slash_MKP2_minus_tyr_minus_deph_cplx [geometry]: initial 0
- MKP_minus_2_slash_MKP2_minus_thr_minus_deph_slash_MKP2_minus_thr_minus_deph_cplx [geometry]: initial 0
- DAG [geometry]: initial 11.661; fixed. Baseline in model is 11.661 uM. DAG is pretty nasty to estimate. In this model we just hold it fixed at this baseline level. Data sources are many and varied and sometimes difficult to reconcile. Welsh and Cabot 1987 JCB 35:231-245: DAG degradation Bocckino et al JBC 260(26):14201-14207: hepatocytes stim with vasopressin: 190 uM. Bocckino et al 1987 JBC 262(31):15309-15315: DAG rises from 70 to 200 ng/mg wet weight, approx 150 to 450 uM. Prescott and Majerus 1983 JBC 258:764-769: Platelets: 6 uM. Also see Rittenhouse-Simmons 1979 J Clin Invest 63. Sano et al JBC 258(3):2010-2013: Report a near
- Ca [geometry]: initial 0.08; fixed. This calcium pool is treated as being buffered to a steady 0.08 uM, which is the resting level.
- MAPK_slash_Ubiquitination [geometry]: initial 0; fixed. This is a representation of generic ubiquitination followed by degradation. Since this pool is buffered to zero, anything that ends up here is removed from the model.
- MAPK_slash_Nucleotides [geometry_sbo_1_sbc_]: initial 0.1; fixed. Infinite supply assumed for formation of mRNA.
- PLA2_slash_APC [geometry]: initial 30; fixed. arachodonylphosphatidylcholine is the favoured substrate from Wijkander and Sundler, JBC 202 pp 873-880, 1991. Their assay used 30 uM substrate, which is what the kinetics in this model are based on. For the later model we should locate a more realistic value for APC. For now it is treated as a buffered metabolite.
- temp_minus_PIP2 [geometry]: initial 2.5; fixed. This is a steady PIP2 input to PLA2. The sensitivity of PLA2 to PIP2 discussed below does not match with the reported free levels which are used by the phosphlipase Cs. My understanding is that there may be different pools of PIP2 available for stimulating PLA2 as opposed to being substrates for PLCs. For that reason I have given this PIP2 pool a separate identity. As it is a steady input this is not a problem in this model. Majerus et al Cell 37:701-703 report a brain concentration of 0.1 - 0.2 mole % Majerus et al Science 234:1519-1526 report a huge range of concentrations: from 1 to 10% of
- PDGFR_slash_PDGF [geometry]: initial 0; fixed. Platelet-derived growth factor. Heterodimer Mol wt. is approx 30 KDa Deuel et al 1985 Cancer Surv. 4(4):633-53 Conc of 50 ng/ml is close to saturating, and is used by P. Ram (personal communication). Other refs use 65 ng/ml Weise RJ et al 1995 JBC 270(7):3442-3446 A stimulus of 5 min is commonly used. Conversion factor: 1ng/ml = (1e-9/30K)* 1000 Moles/litre = 3e-11M = 3e-5 uM So 50 ng/ml ~ 1.5 nM.
- PKC_minus_active [geometry]: initial 0.02; fixed
- tot_MKP1 [geometry]: initial 0
- tot_MAPK [geometry]: initial 0

Reactions
1. Sos_slash_Shc_bind_Sos_dot_Grb2: Sos_slash_Sos_dot_Grb2 [geometry] + PDGFR_slash_SHC_star_ [geometry] <=> Shc_star__dot_Sos_dot_Grb2 [geometry]
   rate = kf * Sos_slash_Sos_dot_Grb2 * PDGFR_slash_SHC_star_ - kb * Shc_star__dot_Sos_dot_Grb2
   with kf = 4.9998e-13 litre^2 10^-6 mole^-1 second^-1, kb = 1e-13 litre second^-1
   Sasaoka et al JBC 269:51 pp 32621 1994, table on pg 32623 indicates that this pathway accounts for about 50% of the GEF activation. (88% - 39%). Error is large, about 20%. Fig 1 is most useful in constraining rates. Chook et al JBC 271:48 pp 30472, 1996 say that the Kd is 0.2 uM for Shc binding to EGFR. The Kd for Grb direct binding is 0.7, so we\'ll ignore it.
2. Sos_slash_Grb2_bind_Sos_star_: Sos_slash_Sos_star_ [geometry] + Sos_slash_Grb2 [geometry] <=> Sos_slash_Sos_star__dot_Grb2 [geometry]
   rate = kf * Sos_slash_Sos_star_ * Sos_slash_Grb2 - kb * Sos_slash_Sos_star__dot_Grb2
   with kf = 2.50002e-14 litre^2 10^-6 mole^-1 second^-1, kb = 1.68e-14 litre second^-1
   Same rates as Grb2_bind_Sos: Porfiri and McCormick JBC 271:10 pp 5871 1996 show that the binding is not affected by the phosphorylation.
3. Sos_slash_dephosph_Sos: Sos_slash_Sos_star_ [geometry] <=> Sos_slash_Sos [geometry]
   rate = kf * Sos_slash_Sos_star_ - kb * Sos_slash_Sos
   with kf = 1e-15 litre second^-1, kb = 0 litre second^-1
   The best clue I have to these rates is from the time courses of the EGF activation, which is around 1 to 5 min. The dephosph would be expected to be of the same order, perhaps a bit longer. Lets use 0.002 which is about 8 min. Sep 17: The transient activation curve matches better with kf = 0.001
4. Sos_slash_Grb2_bind_Sos: Sos_slash_Grb2 [geometry] + Sos_slash_Sos [geometry] <=> Sos_slash_Sos_dot_Grb2 [geometry]
   rate = kf * Sos_slash_Grb2 * Sos_slash_Sos - kb * Sos_slash_Sos_dot_Grb2
   with kf = 2.50002e-14 litre^2 10^-6 mole^-1 second^-1, kb = 1.68e-14 litre second^-1
   As there are 2 SH3 domains, this reaction could be 2nd order. I have a Kd of 22 uM from peptide binding (Lemmon et al JBC 269:50 pg 31653). However, Chook et al JBC 271:48 pg30472 say it is 0.4uM with purified proteins, so we believe them. They say it is 1:1 binding. Porfiri and McCormick JBC 271 also have related data. After comparing with the time-course of 1 min and the efficacy of activation of Ras, settle on Kd of 0.672 which is close to the Chook et al value.
5. PKC_slash_PKC_minus_act_minus_by_minus_Ca: PKC_slash_PKC_minus_cytosolic [geometry] + Ca [geometry] <=> PKC_slash_PKC_minus_Ca [geometry]
   rate = kf * PKC_slash_PKC_minus_cytosolic * Ca - kb * PKC_slash_PKC_minus_Ca
   with kf = 6e-13 litre^2 10^-6 mole^-1 second^-1, kb = 5e-13 litre second^-1
   This Kd is a straightforward result from the Schaechter and Benowitz 1993 J Neurosci 13(10):4361 curves. The time-course is based on the known rapid activation of PKC and also the fact that Ca association with proteins is typically quite fast. My guess is that this tau of 2 sec is quite conservative and the actualy rate may be much faster. The parameter is quite insensitive for most stimuli.
6. PKC_slash_PKC_minus_act_minus_by_minus_DAG: DAG [geometry] + PKC_slash_PKC_minus_Ca [geometry] <=> PKC_slash_PKC_minus_Ca_minus_DAG [geometry]
   rate = kf * DAG * PKC_slash_PKC_minus_Ca - kb * PKC_slash_PKC_minus_Ca_minus_DAG
   with kf = 7.9998e-15 litre^2 10^-6 mole^-1 second^-1, kb = 8.6348e-12 litre second^-1
   Ca.PKC interaction with DAG is modeled by this reaction. Kf based on Shinomura et al PNAS 88 5149-5153 1991 and Schaechter and Benowitz 1993 J Neurosci 13(10):4361 and uses the constraining procedure referred to in the general notes for PKC.
7. PKC_slash_PKC_minus_Ca_minus_to_minus_memb: PKC_slash_PKC_minus_Ca [geometry] <=> PKC_slash_PKC_minus_Ca_minus_memb_star_ [geometry]
   rate = kf * PKC_slash_PKC_minus_Ca - kb * PKC_slash_PKC_minus_Ca_minus_memb_star_
   with kf = 1.2705e-12 litre second^-1, kb = 3.5026e-12 litre second^-1
   Membrane translocation is a standard step in PKC activation. It also turns out to be necessary to replicate the curves from Schaechter and Benowitz 1993 J Neurosci 13(10):4361 and Shonomura et al 1991 PNAS 88:5149-5153. These rates are constrained by matching the curves in the above papers and by fixing a rather fast (sub-second) tau for PKC activation.
8. PKC_slash_PKC_minus_DAG_minus_to_minus_memb: PKC_slash_PKC_minus_Ca_minus_DAG [geometry] <=> PKC_slash_PKC_minus_DAG_minus_memb_star_ [geometry]
   rate = kf * PKC_slash_PKC_minus_Ca_minus_DAG - kb * PKC_slash_PKC_minus_DAG_minus_memb_star_
   with kf = 1e-12 litre second^-1, kb = 1e-13 litre second^-1
   membrane translocation step for Ca.DAG.PKC complex. Rates constrained from Shinomura et al 1991 PNAS 88:5149-5153 and Schaechter and Benowitz 1993 J Neurosci 13(10):4361 as derived in the references cited in PKC general notes.
9. PKC_slash_PKC_minus_act_minus_by_minus_Ca_minus_AA: PKC_slash_PKC_minus_Ca [geometry] + AA [geometry] <=> PKC_slash_PKC_minus_Ca_minus_AA_star_ [geometry]
   rate = kf * PKC_slash_PKC_minus_Ca * AA - kb * PKC_slash_PKC_minus_Ca_minus_AA_star_
   with kf = 1.2e-15 litre^2 10^-6 mole^-1 second^-1, kb = 1e-13 litre second^-1
   Ca-dependent AA activation of PKC. Note that this step combines the AA activation and also the membrane translocation. From Schaechter and Benowitz 1993 J Neurosci 13(10):4361
10. PKC_slash_PKC_minus_act_minus_by_minus_DAG_minus_AA: PKC_slash_PKC_minus_DAG_minus_AA [geometry] <=> PKC_slash_PKC_minus_DAG_minus_AA_star_ [geometry]
   rate = kf * PKC_slash_PKC_minus_DAG_minus_AA - kb * PKC_slash_PKC_minus_DAG_minus_AA_star_
   with kf = 2e-12 litre second^-1, kb = 2e-13 litre second^-1
   Membrane translocation step for PKC-DAG-AA complex. Rates from matching concentration-effect data in our two main references: Schaechter and Benowitz 1993 J Neurosci 13(10):4361 and Shinomura et al 1988 PNAS 88: 5149-5153
11. PKC_slash_PKC_minus_basal_minus_act: PKC_slash_PKC_minus_cytosolic [geometry] <=> PKC_slash_PKC_minus_basal_star_ [geometry]
   rate = kf * PKC_slash_PKC_minus_cytosolic - kb * PKC_slash_PKC_minus_basal_star_
   with kf = 1e-12 litre second^-1, kb = 5e-11 litre second^-1
   Basal activity of PKC is quite high, about 10% of max. See Schaechter and Benowitz 1993 J Neurosci 13(10):4361 and Shinomura et al 1991 PNAS 88:5149-5153. This is partly due to basal levels of DAG, AA and Ca, but even when these are taken into account (see the derivations as per the PKC general notes) there is a small basal activity still to be accounted for. This reaction handles it by giving a 2% activity at baseline.
12. PKC_slash_PKC_minus_act_minus_by_minus_AA: AA [geometry] + PKC_slash_PKC_minus_cytosolic [geometry] <=> PKC_slash_PKC_minus_AA_star_ [geometry]
   rate = kf * AA * PKC_slash_PKC_minus_cytosolic - kb * PKC_slash_PKC_minus_AA_star_
   with kf = 1.2e-16 litre^2 10^-6 mole^-1 second^-1, kb = 1e-13 litre second^-1
   AA stimulates PKC activity even at rather low Ca. Schaechter and Benowitz 1993 J Neurosci 13(10):4361 Note that this one reaction combines the initial interaction and also membrane translocation.
13. PKC_slash_PKC_minus_n_minus_DAG: PKC_slash_PKC_minus_cytosolic [geometry] + DAG [geometry] <=> PKC_slash_PKC_minus_DAG [geometry]
   rate = kf * PKC_slash_PKC_minus_cytosolic * DAG - kb * PKC_slash_PKC_minus_DAG
   with kf = 6e-16 litre^2 10^-6 mole^-1 second^-1, kb = 1e-13 litre second^-1
   Binding of PKC to DAG, non-Ca dependent. Kf based on Shinomura et al PNAS 88 5149-5153 1991 Tau estimated as fast and here it is about the same time-course as the formation of DAG so it will not be rate-limiting.
14. PKC_slash_PKC_minus_n_minus_DAG_minus_AA: PKC_slash_PKC_minus_DAG [geometry] + AA [geometry] <=> PKC_slash_PKC_minus_DAG_minus_AA [geometry]
   rate = kf * PKC_slash_PKC_minus_DAG * AA - kb * PKC_slash_PKC_minus_DAG_minus_AA
   with kf = 1.8e-14 litre^2 10^-6 mole^-1 second^-1, kb = 2e-12 litre second^-1
   This is one of the more interesting steps. Mechanistically it does not seem necessary at first glance. Turns out that one needs this step to quantitatively match the curves in Schaechter and Benowitz 1993 J Neurosci 13(10):4361 and Shinomura et al 1991 PNAS 88:5149-5153. There is a synergy between DAG and AA activation even at low Ca levels, which is most simply represented by this reaction. Tau is assumed to be fast. Kd comes from matching the experimental curves.
15. PLA2_slash_Degrade_minus_AA: AA [geometry] <=> PLA2_slash_APC [geometry]
   rate = kf * AA - kb * PLA2_slash_APC
   with kf = 4e-13 litre second^-1, kb = 0 litre second^-1
   Degradation pathway for AA. APC is a convenient buffered pool to dump it back into, though the actual metabolism is probably far more complex. For the purposes of the full model we use a rate of degradation of 0.4/sec to give a dynamic range of AA comparable to what is seen experimentally. Wijkander and Sundler 1991 Eur J Biochem 202:873 Leslie and Channon 1990 BBA 1045:261
16. MAPK_slash_turnover_MKP1: MKP_minus_1 [geometry] <=> MAPK_slash_Ubiquitination [geometry]
   rate = kf * MKP_minus_1 - kb * MAPK_slash_Ubiquitination
   with kf = 3.7e-16 litre second^-1, kb = 0 litre second^-1
   Rate of turnover of non-phosph form of MKP1 is from Brondello et al Science 286:2514 1999. Tau is about 45 min.
17. MAPK_slash_turnover_MKP1_star__star_: MAPK_slash_MKP_minus_1_star__star_ [geometry] <=> MAPK_slash_Ubiquitination [geometry]
   rate = kf * MAPK_slash_MKP_minus_1_star__star_ - kb * MAPK_slash_Ubiquitination
   with kf = 1e-16 litre second^-1, kb = 0 litre second^-1
   Rate of turnover of phosph form of MKP1 is from Brondello et al Science 286:2514 1999. Tau is about 150 min though it is not a clean exponential falloff.
18. MAPK_slash_turnover_MKP1_star_: MAPK_slash_MKP_minus_1_minus_ser359_star_ [geometry] <=> MAPK_slash_Ubiquitination [geometry]
   rate = kf * MAPK_slash_MKP_minus_1_minus_ser359_star_ - kb * MAPK_slash_Ubiquitination
   with kf = 1e-16 litre second^-1, kb = 0 litre second^-1
   Rate of turnover of phosph form of MKP1 is from Brondello et al Science 286:2514 1999. Tau is about 150 min though it is not a clean exponential falloff.
19. MAPK_slash_MKP_minus_1_star_dephosph: MAPK_slash_MKP_minus_1_minus_ser359_star_ [geometry] <=> MKP_minus_1 [geometry]
   rate = kf * MAPK_slash_MKP_minus_1_minus_ser359_star_ - kb * MKP_minus_1
   with kf = 1e-16 litre second^-1, kb = 0 litre second^-1
   24 Apr 2K: Based on 12 Feb 2K: Scaled up 10x so kf=0.01, kb=0 13 Apr 2001: MKP1* Goes down too fast, equil amount too small. Note that tau for turnover is 150 min. Doesn\'t make sense to have this tau be so much less. Go for 1e-4
20. MAPK_slash_MKP_minus_1_star__star_dephosph: MAPK_slash_MKP_minus_1_star__star_ [geometry] <=> MAPK_slash_MKP_minus_1_minus_ser359_star_ [geometry]
   rate = kf * MAPK_slash_MKP_minus_1_star__star_ - kb * MAPK_slash_MKP_minus_1_minus_ser359_star_
   with kf = 1e-16 litre second^-1, kb = 0 litre second^-1
   24 Apr 2K, based on 12 Feb 2K: Scaled up 10x to kf=0.01, kb=0 13 Apr 2001. Slowing down to 0.0001 to match turnover rates.
21. MAPK_slash_translocation: 2 MAPK_star_ [geometry] <=> MAPK_slash_nuc_MAPK_star_ [geometry_sbo_1_sbc_]
   rate = kf * MAPK_star_^2 - kb * MAPK_slash_nuc_MAPK_star_
   with kf = 1.00002e-14 litre^2 10^-6 mole^-1 second^-1, kb = 1e-15 litre second^-1
   A nuclear translocation step. This lumps in all sorts of processes into a single set of rates constrained by time courses. Furuno et al J Immunol 166:4416-4421 (2001): In within 6 min, out within 7. The outgoing path is dephosphorylated MAPK so this reac will be one-way. Kf=0.01, Kb=0.005. The reaction is 2nd order in MAPK*, to represent dimerization of transcription factors.
22. MAPK_slash_MKP1_synth: MAPK_slash_MKP1_minus_RNA [geometry_sbo_1_sbc_] <=> MKP_minus_1 [geometry]
   rate = kf * MAPK_slash_MKP1_minus_RNA - kb * MKP_minus_1
   with kf = 4e-16 litre second^-1, kb = 0 litre second^-1
   This is a \'black box\' approximation to the process of translation. I assume that there is unity stoichiometry, that is, a single RNA gives a single protein. This is obviously wrong, but since the RNA level itself is just a ratio against baseline, the conversion factor is absorbed there.
23. MAPK_slash_Basal_transcription: MAPK_slash_Nucleotides [geometry_sbo_1_sbc_] <=> MAPK_slash_MKP1_minus_RNA [geometry_sbo_1_sbc_]
   rate = kf * MAPK_slash_Nucleotides - kb * MAPK_slash_MKP1_minus_RNA
   with kf = 1e-18 litre second^-1, kb = 0 litre second^-1
   This is just a basal rate of MKP-1 transcription scaled to give reasonable basal levels of the MKP-1.
24. Ras_minus_act_minus_craf: MAPK_slash_craf_minus_1_star_ [geometry] + Ras_slash_GTP_minus_Ras [geometry] <=> MAPK_slash_Raf_star__minus_GTP_minus_Ras [geometry]
   rate = kf * MAPK_slash_craf_minus_1_star_ * Ras_slash_GTP_minus_Ras - kb * MAPK_slash_Raf_star__minus_GTP_minus_Ras
   with kf = 6e-11 litre^2 10^-6 mole^-1 second^-1, kb = 5e-13 litre second^-1
   Assume binding is fast and limited only by available Ras*. So kf = kb/[craf-1] If kb is 1/sec, then kf = 1/0.2 uM = 1/(0.2 * 6e5) = 8.3e-6 Later: Raise it by 10 X to about 1e-4, giving a Kf of 60 for Kb of 0.5 and a tau of approx 2 sec. Based on: Hallberg et al JBC 269:6 3913-3916 1994, 3% of cellular Raf is complexed with Ras. This step needed to memb-anchor and activate Raf: Leevers et al Nature 369 411-414. Also see Koide et al 1993 PNAS USA 90(18):8683-8686
25. PLA2_slash_PLA2_minus_Ca_minus_act: PLA2_slash_PLA2_minus_cytosolic [geometry] + Ca [geometry] <=> PLA2_slash_PLA2_minus_Ca_star_ [geometry]
   rate = kf * PLA2_slash_PLA2_minus_cytosolic * Ca - kb * PLA2_slash_PLA2_minus_Ca_star_
   with kf = 1.00002e-12 litre^2 10^-6 mole^-1 second^-1, kb = 1e-13 litre second^-1
   Direct activation of PLA2 by Ca. From Leslie and Channon BBA 1045 (1990) 261-270 fig6 pp267.
26. PLA2_slash_PIP2_minus_PLA2_minus_act: temp_minus_PIP2 [geometry] + PLA2_slash_PLA2_minus_cytosolic [geometry] <=> PLA2_slash_PIP2_minus_PLA2_star_ [geometry]
   rate = kf * temp_minus_PIP2 * PLA2_slash_PLA2_minus_cytosolic - kb * PLA2_slash_PIP2_minus_PLA2_star_
   with kf = 1.2e-15 litre^2 10^-6 mole^-1 second^-1, kb = 5e-13 litre second^-1
   Activation of PLA2 by PIP2. From Leslie and Channon 1990 BBA 1045:261 the stimulation of PLA2 activity by high PIP2 is 7x. In this model we don\'t really expect any PIP2 stimulus.
27. PLA2_slash_PIP2_minus_Ca_minus_PLA2_minus_act: temp_minus_PIP2 [geometry] + PLA2_slash_PLA2_minus_Ca_star_ [geometry] <=> PLA2_slash_PIP2_minus_Ca_minus_PLA2_star_ [geometry]
   rate = kf * temp_minus_PIP2 * PLA2_slash_PLA2_minus_Ca_star_ - kb * PLA2_slash_PIP2_minus_Ca_minus_PLA2_star_
   with kf = 1.2e-14 litre^2 10^-6 mole^-1 second^-1, kb = 1e-13 litre second^-1
   Synergistic activation of PLA2 by Ca and PIP2. Again from Leslie and Channon 1990 BBA 1045:261
28. PLA2_slash_DAG_minus_Ca_minus_PLA2_minus_act: DAG [geometry] + PLA2_slash_PLA2_minus_Ca_star_ [geometry] <=> PLA2_slash_DAG_minus_Ca_minus_PLA2_star_ [geometry]
   rate = kf * DAG * PLA2_slash_PLA2_minus_Ca_star_ - kb * PLA2_slash_DAG_minus_Ca_minus_PLA2_star_
   with kf = 3e-15 litre^2 10^-6 mole^-1 second^-1, kb = 4e-12 litre second^-1
   Synergistic activation of PLA2 by Ca and DAG. Based on Leslie and Channon 1990 BBA 1045:261 The Kd is rather large and may reflect the complications in measuring DAG. For this model it is not critical since DAG is held fixed.
29. PLA2_slash_PLA2_star__minus_Ca_minus_act: PLA2_slash_PLA2_star_ [geometry] + Ca [geometry] <=> PLA2_slash_PLA2_star__minus_Ca [geometry]
   rate = kf * PLA2_slash_PLA2_star_ * Ca - kb * PLA2_slash_PLA2_star__minus_Ca
   with kf = 6e-12 litre^2 10^-6 mole^-1 second^-1, kb = 1e-13 litre second^-1
   Nemenoff et al 1993 JBC 268:1960 report a 2X to 4x activation of PLA2 by MAPK, which seems dependent on Ca as well. This reaction represents this activation. Rates are scaled to give appropriate fold activation.
30. PLA2_slash_dephosphorylate_minus_PLA2_star_: PLA2_slash_PLA2_star_ [geometry] <=> PLA2_slash_PLA2_minus_cytosolic [geometry]
   rate = kf * PLA2_slash_PLA2_star_ - kb * PLA2_slash_PLA2_minus_cytosolic
   with kf = 1.7e-13 litre second^-1, kb = 0 litre second^-1
   Dephosphorylation reaction to balance MAPK phosphorylation of PLA2. This is probably mediated by PP2A. Rates determined to keep the balance of phosphorylated and non-phosphorylated PLA2 reasonable. The constraining factor is the fold activation of PLA2 by MAPK.
31. Ras_slash_dephosph_minus_GEF: Ras_slash_GEF_star_ [geometry] <=> Ras_slash_inact_minus_GEF [geometry]
   rate = kf * Ras_slash_GEF_star_ - kb * Ras_slash_inact_minus_GEF
   with kf = 1e-13 litre second^-1, kb = 0 litre second^-1
   This rate is based on the known ratio of GDP-Ras to GTP-Ras. Basal: Ras.GTP = 7% Stimulated 15% Time course is within 10 min, probably much faster as not all early data points are there. See Gibbs et al JBC 265(33):20437-20422
32. Ras_slash_Ras_minus_intrinsic_minus_GTPase: Ras_slash_GTP_minus_Ras [geometry] <=> Ras_slash_GDP_minus_Ras [geometry]
   rate = kf * Ras_slash_GTP_minus_Ras - kb * Ras_slash_GDP_minus_Ras
   with kf = 1e-16 litre second^-1, kb = 0 litre second^-1
   This is extremely slow (kf = 1e-4), but it is significant as so little GAP actually gets complexed with it that the total GTP turnover rises only by 2-3 X (see Gibbs et al, JBC 265(33) 20437-20422) and Eccleston et al JBC 268(36) 27012-27019 There is no back reaction as we assume this to be a regular irreversible Michaelis-Menten zeroth order hydrolysis.
33. Ras_slash_dephosph_minus_GAP: Ras_slash_GAP_star_ [geometry] <=> Ras_slash_GAP [geometry]
   rate = kf * Ras_slash_GAP_star_ - kb * Ras_slash_GAP
   with kf = 1e-13 litre second^-1, kb = 0 litre second^-1
   Assume a reasonably good rate for dephosphorylating it, 0.1/sec. This fits well with resting levels of active kinase and the degree of activation as well as time-course of turnoff of Ras activation, but data is quite indirect.
34. Ras_minus_act_minus_unphosph_minus_raf: MAPK_slash_craf_minus_1 [geometry] + Ras_slash_GTP_minus_Ras [geometry] <=> MAPK_slash_RGR [geometry]
   rate = kf * MAPK_slash_craf_minus_1 * Ras_slash_GTP_minus_Ras - kb * MAPK_slash_RGR
   with kf = 6e-12 litre^2 10^-6 mole^-1 second^-1, kb = 1e-12 litre second^-1
   Based on rates of Ras-act-craf which has Kf=60, Kb= 0.5. This reaction was introduced to account for the PKC-independent activation of MAPK. This reac should have less affinity but similar tau as compared to the Ras-cat-craf, since the phosphorylated Raf form has a greater effect on MAPK.
35. PDGFR_slash_act_PDGFR: PDGFR_slash_PDGFR [geometry] + PDGFR_slash_PDGF [geometry] <=> PDGFR_slash_L_dot_PDGFR [geometry]
   rate = kf * PDGFR_slash_PDGFR * PDGFR_slash_PDGF - kb * PDGFR_slash_L_dot_PDGFR
   with kf = 1.99998e-10 litre^2 10^-6 mole^-1 second^-1, kb = 1e-13 litre second^-1
   From Heidaran et al JBC268(13):9287 Fig 5. Kd is ~0.5 nM
36. PDGFR_slash_dephosph_Shc: PDGFR_slash_SHC_star_ [geometry] <=> PDGFR_slash_SHC [geometry]
   rate = kf * PDGFR_slash_SHC_star_ - kb * PDGFR_slash_SHC
   with kf = 1e-14 litre second^-1, kb = 0 litre second^-1
   Time course of decline of phosph is 20 min from Sasaoka et al 1994 JBC 269(51):32621. Part of this is the turnoff time of the EGFR itself. Lets assume a tau of 10 min for this dephosphorylation as a first pass. 27 Apr 2001: Dephosph too slow, shifts SHC balance over to phosphorylated form. Increase Kf to 0.01. This gives a reasonable overall time-course.
37. PDGFR_slash_Internalize: PDGFR_slash_L_dot_PDGFR [geometry] <=> PDGFR_slash_Internal_L_dot_PDGFR [geometry]
   rate = kf * PDGFR_slash_L_dot_PDGFR - kb * PDGFR_slash_Internal_L_dot_PDGFR
   with kf = 1e-15 litre second^-1, kb = 6.6e-16 litre second^-1
   Original model derived from EGFR model. See Helin and Beguinot JBC 266:13 1991 pg 8363-8368. In Fig 3 they have internalization tau about 10 min, equil at about 20% EGF available. So kf = 4x kb, and 1/(kf + kb) = 600 sec so kb = 1/3K = 3.3e-4, and kf = 1.33e-3. This doesn\'t take into account the unbound receptor, so we need to push the kf up a bit, to 0.002 26 apr 2001: Keq too low for the PDGF model. Now Kf=0.001,Kb=0.00066 The previously calculated internalization equilibrium led to very high internalization which shifted the effective dependence of the receptor on PDGF so it looked like the receptor binding was higher affinity than experimentally determined. Used two constraining factors: 1. Time course of SHC phosphorylation/dephosphorylation which is fast on, but 10-20 minutes off. 2
38. Shc_star__dot_Sos_dot_Grb2_slash_Sos_dot_Ras_GEF_1: Ras_slash_GDP_minus_Ras [geometry] + Shc_star__dot_Sos_dot_Grb2 [geometry] <=> Shc_star__dot_Sos_dot_Grb2_slash_Sos_dot_Ras_GEF_slash_Sos_dot_Ras_GEF_cplx [geometry]
   rate = k1 * Ras_slash_GDP_minus_Ras * Shc_star__dot_Sos_dot_Grb2 - k2 * Shc_star__dot_Sos_dot_Grb2_slash_Sos_dot_Ras_GEF_slash_Sos_dot_Ras_GEF_cplx
   with k1 = 1.98e-13 litre^2 10^-6 mole^-1 second^-1, k2 = 8e-14 litre second^-1
   Rates from Orita et al JBC 268(34):25542-25546
39. Shc_star__dot_Sos_dot_Grb2_slash_Sos_dot_Ras_GEF_2: Shc_star__dot_Sos_dot_Grb2_slash_Sos_dot_Ras_GEF_slash_Sos_dot_Ras_GEF_cplx [geometry] => Ras_slash_GTP_minus_Ras [geometry] + Shc_star__dot_Sos_dot_Grb2 [geometry]
   rate = k3 * Shc_star__dot_Sos_dot_Grb2_slash_Sos_dot_Ras_GEF_slash_Sos_dot_Ras_GEF_cplx
   with k3 = 2e-14 litre second^-1
40. PKC_minus_active_slash_PKC_minus_act_minus_raf_1: MAPK_slash_craf_minus_1 [geometry] + PKC_minus_active [geometry] <=> PKC_minus_active_slash_PKC_minus_act_minus_raf_slash_PKC_minus_act_minus_raf_cplx [geometry]
   rate = k1 * MAPK_slash_craf_minus_1 * PKC_minus_active - k2 * PKC_minus_active_slash_PKC_minus_act_minus_raf_slash_PKC_minus_act_minus_raf_cplx
   with k1 = 3e-13 litre^2 10^-6 mole^-1 second^-1, k2 = 1.6e-11 litre second^-1
   Rate consts from Chen et al Biochem 32, 1032 (1993) k3 = 4 Km for this substrate is trickier. Specific substrates are in the uM range, so we use a higher Km here. This may be too conservative in which case PKC would have a still higher effect on raf. The presence of this phosphorylation and activation step is from Kolch et al 1993 Nature 364:249